Reaction catalysed:
- cytidine(1962) in 23S rRNA + S-adenosyl-L-methionine = 5-methylcytidine(1962) in 23S rRNA + S-adenosyl-L-homocysteine + H(+)
Rhea reactions: cytidine(1962) in 23S rRNA + S-adenosyl-L-methionine = 5-methylcytidine(1962) in 23S rRNA + S-adenosyl-L-homocysteine + H(+) (RHEA:42912)

Swiss-Prot proteins (82 in 82 organisms):
- Aeromonas hydrophila subsp. hydrophila (strain ATCC 7966 / DSM 30187 / BCRC 13018 / CCUG 14551 / JCM 1027 / KCTC 2358 / NCIMB 9240 / NCTC 8049): rlmI (A0KKF0)
- Aeromonas salmonicida (strain A449): rlmI (A4SML8)
- Aliivibrio fischeri (strain ATCC 700601 / ES114) (Vibrio fischeri): rlmI (Q5E4P6)
- Aliivibrio fischeri (strain MJ11) (Vibrio fischeri): rlmI (B5FEQ2)
- Aliivibrio salmonicida (strain LFI1238) (Vibrio salmonicida (strain LFI1238)): rlmI (B6EMK8)
- Alteromonas mediterranea (strain DSM 17117 / CIP 110805 / LMG 28347 / Deep ecotype): rlmI (B4RRY8)
- Citrobacter koseri (strain ATCC BAA-895 / CDC 4225-83 / SGSC4696): rlmI (A8AIB0)
- Colwellia psychrerythraea (strain 34H / ATCC BAA-681) (Vibrio psychroerythus): rlmI (Q482P5)
- Cronobacter sakazakii (strain ATCC BAA-894) (Enterobacter sakazakii): rlmI (A7ME44)
- Enterobacter sp. (strain 638): rlmI (A4W8X9)
- Erwinia tasmaniensis (strain DSM 17950 / CFBP 7177 / CIP 109463 / NCPPB 4357 / Et1/99): rlmI (B2VDG5)
- Escherichia coli (strain ATCC 8739 / DSM 1576 / NBRC 3972 / NCIMB 8545 / WDCM 00012 / Crooks): rlmI (B1IVW5)
- Escherichia coli (strain K12 / DH10B): rlmI (B1X8S1)
- Escherichia coli (strain K12 / MC4100 / BW2952): rlmI (C4ZQ93)
- Escherichia coli (strain K12): rlmI (P75876)
- Escherichia coli (strain SE11): rlmI (B6I942)
- Escherichia coli (strain SMS-3-5 / SECEC): rlmI (B1LJ30)
- Escherichia coli (strain UTI89 / UPEC): rlmI (Q1RDP5)
- Escherichia coli O127:H6 (strain E2348/69 / EPEC): rlmI (B7UN46)
- Escherichia coli O139:H28 (strain E24377A / ETEC): rlmI (A7ZK71)
- Escherichia coli O157:H7: rlmI (Q8XD85)
- Escherichia coli O157:H7 (strain EC4115 / EHEC): rlmI (B5YT98)
- Escherichia coli O1:K1 / APEC: rlmI (A1A9N6)
- Escherichia coli O6:H1 (strain CFT073 / ATCC 700928 / UPEC): rlmI (Q8FJ71)
- Escherichia coli O6:K15:H31 (strain 536 / UPEC): rlmI (Q0TJ93)
- Escherichia coli O9:H4 (strain HS): rlmI (A7ZYR9)
- Klebsiella pneumoniae subsp. pneumoniae (strain ATCC 700721 / MGH 78578): rlmI (A6T766)
- Klebsiella variicola (strain 342) (Klebsiella pneumoniae): rlmI (B5XY38)
- Photobacterium profundum (strain SS9): rlmI (Q6LQ36)
- Pseudoalteromonas atlantica (strain T6c / ATCC BAA-1087): rlmI (Q15TV2)
- Pseudoalteromonas translucida (strain TAC 125): rlmI (Q3IKJ0)
- Salmonella agona (strain SL483): rlmI (B5F1W3)
- Salmonella arizonae (strain ATCC BAA-731 / CDC346-86 / RSK2980): rlmI (A9MHS2)
- Salmonella choleraesuis (strain SC-B67): rlmI (Q57QS3)
- Salmonella dublin (strain CT_02021853): rlmI (B5FR09)
- Salmonella enteritidis PT4 (strain P125109): rlmI (B5QZH0)
- Salmonella gallinarum (strain 287/91 / NCTC 13346): rlmI (B5R6D3)
- Salmonella heidelberg (strain SL476): rlmI (B4TE06)
- Salmonella newport (strain SL254): rlmI (B4T209)
- Salmonella paratyphi A (strain AKU_12601): rlmI (B5BBK0)
- Salmonella paratyphi A (strain ATCC 9150 / SARB42): rlmI (Q5PGB6)
- Salmonella paratyphi B (strain ATCC BAA-1250 / SPB7): rlmI (A9N6W0)
- Salmonella paratyphi C (strain RKS4594): rlmI (C0Q8C5)
- Salmonella schwarzengrund (strain CVM19633): rlmI (B4TSJ2)
- Salmonella typhi: rlmI (Q8Z7R6)
- Salmonella typhimurium (strain LT2 / SGSC1412 / ATCC 700720): rlmI (Q8ZQ64)
- Serratia proteamaculans (strain 568): rlmI (A8GCM8)
- Shewanella amazonensis (strain ATCC BAA-1098 / SB2B): rlmI (A1S9W1)
- Shewanella baltica (strain OS155 / ATCC BAA-1091): rlmI (A3D7R1)
- Shewanella baltica (strain OS185): rlmI (A6WRS8)
- Shewanella baltica (strain OS195): rlmI (A9L0P6)
- Shewanella denitrificans (strain OS217 / ATCC BAA-1090 / DSM 15013): rlmI (Q12JE5)
- Shewanella frigidimarina (strain NCIMB 400): rlmI (Q07VV2)
- Shewanella oneidensis (strain ATCC 700550 / JCM 31522 / CIP 106686 / LMG 19005 / NCIMB 14063 / MR-1): rlmI (Q8EHR8)
- Shewanella putrefaciens (strain CN-32 / ATCC BAA-453): rlmI (A4Y9L4)
- Shewanella sp. (strain ANA-3): rlmI (A0KTU3)
- Shewanella sp. (strain MR-4): rlmI (Q0HLL4)
- Shewanella sp. (strain MR-7): rlmI (Q0HXZ5)
- Shewanella sp. (strain W3-18-1): rlmI (A1RGR7)
- Shigella boydii serotype 18 (strain CDC 3083-94 / BS512): rlmI (B2TTS7)
- Shigella boydii serotype 4 (strain Sb227): rlmI (Q31YN0)
- Shigella dysenteriae serotype 1 (strain Sd197): rlmI (Q32HT9)
- Shigella flexneri: rlmI (Q83LM0)
- Shigella flexneri serotype 5b (strain 8401): rlmI (Q0T667)
- Thermus thermophilus (strain ATCC 27634 / DSM 579 / HB8): TTHA1280 (Q5SIT4)
- Tolumonas auensis (strain DSM 9187 / NBRC 110442 / TA 4): rlmI (C4L7I7)
- Vibrio campbellii (strain ATCC BAA-1116): rlmI (A7MZM6)
- Vibrio cholerae serotype O1 (strain ATCC 39315 / El Tor Inaba N16961): rlmI (Q9KSA5)
- Vibrio cholerae serotype O1 (strain ATCC 39541 / Classical Ogawa 395 / O395): rlmI (A5F8G8)
- Vibrio parahaemolyticus serotype O3:K6 (strain RIMD 2210633): rlmI (Q87P89)
- Vibrio vulnificus (strain CMCP6): rlmI (Q8D992)
- Vibrio vulnificus (strain YJ016): rlmI (Q7ML80)
- Yersinia enterocolitica serotype O:8 / biotype 1B (strain NCTC 13174 / 8081): rlmI (A1JMW5)
- Yersinia pestis: rlmI (Q7CHM1)
- Yersinia pestis (strain Pestoides F): rlmI (A4TKV4)
- Yersinia pestis bv. Antiqua (strain Angola): rlmI (A9R2N9)
- Yersinia pestis bv. Antiqua (strain Antiqua): rlmI (Q1CA17)
- Yersinia pestis bv. Antiqua (strain Nepal516): rlmI (Q1CGL8)
- Yersinia pseudotuberculosis serotype I (strain IP32953): rlmI (Q66CE0)
- Yersinia pseudotuberculosis serotype IB (strain PB1/+): rlmI (B2JYU4)
- Yersinia pseudotuberculosis serotype O:1b (strain IP 31758): rlmI (A7FJR8)
- Yersinia pseudotuberculosis serotype O:3 (strain YPIII): rlmI (B1JQP6)

This is EC 2.1.1.191, 23S rRNA (cytosine(1962)-C(5))-methyltransferase.
Other names: rRNA large subunit methyltransferase I
Class: Transferases (EC 2.-.-.-) > Transferring one-carbon groups (EC 2.1.-.-) > Methyltransferases (EC 2.1.1.-)
Comments:
- The enzyme specifically methylates cytosine(1962) at C(5) in 23S rRNA.
